Drug: Dexamethasone 21-acetate
KEGG drug D07796
Also called: Dexamethasone acetate anhydrous; Decaject-L.A. (TN)

Properties:
Formula: C24H31FO6
Exact mass: 434.2105
Mol weight: 434.50

Efficacy:
Anti-inflammatory, Glucocorticoid receptor agonist

Targets:
NR3C1 (GR)

Pathways of the targets:
Neuroactive ligand-receptor interaction (hsa04080)

Metabolism:
Enzyme: CYP3A4

Interactions:
CYP induction: CYP3A4

Class:
Anti-inflammatory
DG01955  Corticosteroid
DG02068  Glucocorticoid
Metabolizing enzyme substrate
DG01633  CYP3A/CYP3A4 substrate
DG02913  CYP3A4 substrate
Metabolizing enzyme inducer
DG02853  CYP3A/CYP3A4 inducer
DG01635  CYP3A4 inducer

Classification:
Anatomical Therapeutic Chemical (ATC) classification > A ALIMENTARY TRACT AND METABOLISM > A01 STOMATOLOGICAL PREPARATIONS > A01A STOMATOLOGICAL PREPARATIONS > A01AC Corticosteroids for local oral treatment > A01AC02 Dexamethasone
Anatomical Therapeutic Chemical (ATC) classification > C CARDIOVASCULAR SYSTEM > C05 VASOPROTECTIVES > C05A AGENTS FOR TREATMENT OF HEMORRHOIDS AND ANAL FISSURES FOR TOPICAL USE > C05AA Corticosteroids > C05AA09 Dexamethasone
Anatomical Therapeutic Chemical (ATC) classification > D DERMATOLOGICALS > D07 CORTICOSTEROIDS, DERMATOLOGICAL PREPARATIONS > D07A CORTICOSTEROIDS, PLAIN > D07AB Corticosteroids, moderately potent (group II) > D07AB19 Dexamethasone
Anatomical Therapeutic Chemical (ATC) classification > D DERMATOLOGICALS > D07 CORTICOSTEROIDS, DERMATOLOGICAL PREPARATIONS > D07X CORTICOSTEROIDS, OTHER COMBINATIONS > D07XB Corticosteroids, moderately potent, other combinations > D07XB05 Dexamethasone
Anatomical Therapeutic Chemical (ATC) classification > D DERMATOLOGICALS > D10 ANTI-ACNE PREPARATIONS > D10A ANTI-ACNE PREPARATIONS FOR TOPICAL USE > D10AA Corticosteroids, combinations for treatment of acne > D10AA03 Dexamethasone
Anatomical Therapeutic Chemical (ATC) classification > H SYSTEMIC HORMONAL PREPARATIONS, EXCL. SEX HORMONES AND INSULINS > H02 CORTICOSTEROIDS FOR SYSTEMIC USE > H02A CORTICOSTEROIDS FOR SYSTEMIC USE, PLAIN > H02AB Glucocorticoids > H02AB02 Dexamethasone
Anatomical Therapeutic Chemical (ATC) classification > R RESPIRATORY SYSTEM > R01 NASAL PREPARATIONS > R01A DECONGESTANTS AND OTHER NASAL PREPARATIONS FOR TOPICAL USE > R01AD Corticosteroids > R01AD03 Dexamethasone
Anatomical Therapeutic Chemical (ATC) classification > S SENSORY ORGANS > S01 OPHTHALMOLOGICALS > S01B ANTIINFLAMMATORY AGENTS > S01BA Corticosteroids, plain > S01BA01 Dexamethasone
Anatomical Therapeutic Chemical (ATC) classification > S SENSORY ORGANS > S01 OPHTHALMOLOGICALS > S01C ANTIINFLAMMATORY AGENTS AND ANTIINFECTIVES IN COMBINATION > S01CB Corticosteroids/antiinfectives/mydriatics in combination > S01CB01 Dexamethasone
Anatomical Therapeutic Chemical (ATC) classification > S SENSORY ORGANS > S02 OTOLOGICALS > S02B CORTICOSTEROIDS > S02BA Corticosteroids > S02BA06 Dexamethasone
Anatomical Therapeutic Chemical (ATC) classification > S SENSORY ORGANS > S03 OPHTHALMOLOGICAL AND OTOLOGICAL PREPARATIONS > S03B CORTICOSTEROIDS > S03BA Corticosteroids > S03BA01 Dexamethasone
Drug groups > Anti-inflammatory > DG01955  Corticosteroid > DG02068  Glucocorticoid > DG00011  Dexamethasone
Drug groups > Metabolizing enzyme substrate > DG01633  CYP3A/CYP3A4 substrate > DG02913  CYP3A4 substrate > DG00011  Dexamethasone
Drug groups > Metabolizing enzyme inducer > DG02853  CYP3A/CYP3A4 inducer > DG01635  CYP3A4 inducer > DG00011  Dexamethasone
Target-based classification of drugs > Nuclear receptors > Estrogen like receptors > 3-Ketosteroid receptor > NR3C1 (GR)
Drug metabolizing enzymes and transporters [br08309.html] > Drug metabolizing enzymes

Comment:
Same as: C08174
ATC code: A01AC02 C05AA09 D07AB19 D07XB05 D10AA03 H02AB02 R01AD03 S01BA01 S01CB01 S02BA06 S03BA01
Chemical structure group: DG00011
Product (DG00011): D00292<JP/US> D00975<JP/US> D01510<JP> D01615<JP> D01632<JP> D01948<JP> D07073<JP>

Cross-references:
CAS: 1177-87-3
PubChem: 96024493
ChEBI: 4463
LigandBox: D07796
J-GLOBAL: J21.193A
